# Zur regulon

Organism: Marinobacter aqueolei
Source: RegPrecise 3
Regulator type: Transcription factor
Regulation mode: repressor
Size: 2 genes in 2 operons
Method: comparative genomics reconstruction; positions are relative to the first gene's start codon

Regulated operons:
Operon znuA
  Site: ATATTGTTATATTATAACGTTTC at -48 (score 6.3)
  znuA (Maqu_1892): Zinc ABC transporter, periplasmic-binding protein ZnuA
Operon zbp
  Site: AAAATGTTATAACATATCAAATA at -39 (score 5.6)
  zbp (Maqu_3429): Predicted zinc-binding protein

Biological process: Zinc homeostasis
Effector: Zinc ion, (Zn2+)
Regulator family: FUR
Regulator locus tag: Maqu_3775
Regulog: Zur - Oceanospirillales/Alteromonadales
